Plata2010_P_falciparum_iTH366 (BioModels MODEL1007060000): Transport cofactor
Organism: Plasmodium falciparum
11 reactions and 4 genes.

1. NACUP
   Nicotinate_C6H4NO2 [extraorganism] => Nicotinate_C6H4NO2 [cytosol]

2. Nicotinamide acid uptake (NCAMUP)
   Nicotinamide_C6H6N2O [extraorganism] => Nicotinamide_C6H6N2O [cytosol]

3. Pyridoxamine transport via diffusion (PYDAMtr)
   Pyridoxamine_C8H13N2O2 [extraorganism] <=> Pyridoxamine_C8H13N2O2 [cytosol]

4. Pyridoxine transport via diffusion (PYDXNtr)
   Pyridoxine_C8H11NO3 [extraorganism] <=> Pyridoxine_C8H11NO3 [cytosol]

5. Pyridoxal transport via diffusion (PYDXtr)
   Pyridoxal_C8H9NO3 [extraorganism] <=> Pyridoxal_C8H9NO3 [cytosol]

6. EX_nicotinamide2
   Nicotinamide_C6H6N2O [extraorganism] => Nicotinamide_C6H6N2O [cytosol]

7. FOLATEt
   olate_C19H18N7O6 [extraorganism] <=> olate_C19H18N7O6 [cytosol]
   Genes: (MAL8P1_13) or (PF11_0172) or (PF10_0215)

8. EX_folate2
   6 hydroxymethyl dihydropterin [extraorganism] <=> 6 hydroxymethyl dihydropterin [cytosol]

9. Pantothenate reversible transport via proton symport (PNTOt2)
   H_H [extraorganism] + R Pantothenate [extraorganism] <=> H_H [cytosol] + R Pantothenate [cytosol]
   Genes: PF11_0059

10. Thiamine transport in via proton  antiport (THMt3)
   H_H [cytosol] + Thiamin_C12H17N4OS [extraorganism] <=> H_H [extraorganism] + Thiamin_C12H17N4OS [cytosol]

11. Riboflavin transport in via proton symport (RIBFLVt2)
   H_H [extraorganism] + Riboflavin_C17H20N4O6 [extraorganism] => H_H [cytosol] + Riboflavin_C17H20N4O6 [cytosol]

Genes: PF11_0059, MAL8P1_13, PF11_0172, PF10_0215